Succinylcholine
Macaca mulatta, Comparative Toxicogenomics Database, MeSH D013390

Interactions in context:
- BCHE protein results in increased hydrolysis of Succinylcholine (PMID 4985882)
- Succinylcholine inhibits the reaction [BCHE protein results in increased hydrolysis of butyrylcholine] (PMID 4985882)
